MNXR174016: S-adenosyl-L-methionine:mRNA (2'-O-methyladenosine-6-N-)-methyltransferase

Reaction: S-adenosyl-L-homocysteine (MNXM1102167) + H(+) (MNXM1) + m7G(5')pppm6Am (MNXM739982) = S-adenosyl-L-methionine (MNXM1363767) + m7G(5')pppAm (MNXM739978)
Mass and charge balanced.
EC numbers: 2.1.1.62 (mRNA (2'-O-methyladenosine-N(6)-)-methyltransferase)

The same reaction in each source database:
- ModelSEED rxn17425 (S-adenosyl-L-methionine:mRNA (2'-O-methyladenosine-6-N-)-methyltransferase; 2.1.1.62-RXN.c; S-adenosyl-L-methionine:mRNA (2'-O-methyladenosine-N6-)-methyltransferase; mRNA (2'-O-methyladenosine-N6-)-methyltransferase; messenger ribonucleate 2'-O-methyladenosine NG-methyltransferase): S-Adenosyl-L-methionine + m7G(5')pppAm = S-Adenosyl-homocysteine + H+ + m7G(5')pppm6Am
- ModelSEED rxn37909 (2.1.1.62-RXN.n; S-adenosyl-L-methionine:mRNA (2'-O-methyladenosine-6-N-)-methyltransferase; S-adenosyl-L-methionine:mRNA (2'-O-methyladenosine-N6-)-methyltransferase; mRNA (2'-O-methyladenosine-N6-)-methyltransferase; messenger ribonucleate 2'-O-methyladenosine NG-methyltransferase): S-Adenosyl-L-methionine + m7G(5')pppAm = S-Adenosyl-homocysteine + H+ + m7G(5')pppm6Am
